# MeCP2-SIN3A-HDAC complex

Organism: Homo sapiens

## Subunits
Histone deacetylase 1 (HDAC1, UniProt Q13547), EC 3.5.1.98. Responsible for the deacetylation of lysine residues on the N-terminal part of the core histones (H2A, H2B, H3 and H4). Histone deacetylation gives a tag for epigenetic repression and plays an important role in transcriptional regulation, cell cycle progression and developmental events. Histone deacetylases act via the formation of large multiprotein complexes. Deacetylates SP proteins, SP1 and SP3, and regulates their function. Component of the BRG1-RB1-HDAC1 complex, which negatively regulates the CREST-mediated transcription in resting neurons. Upon calcium stimulation, HDAC1 is released from the complex and CREBBP is recruited, which facilitates transcriptional activation. Deacetylates TSHZ3 and regulates its transcriptional repressor activity. Deacetylates 'Lys-310' in RELA and thereby inhibits the transcriptional activity of NF-kappa-B. Deacetylates NR1D2 and abrogates the effect of KAT5-mediated relieving of NR1D2 transcription repression activity. Component of a RCOR/GFI/KDM1A/HDAC complex that suppresses, via histone deacetylase (HDAC) recruitment, a number of genes implicated in multilineage blood cell development. Involved in CIART-mediated transcriptional repression of the circadian transcriptional activator: CLOCK-ARNTL/BMAL1 heterodimer. Required for the transcriptional repression of circadian target genes, such as PER1, mediated by the large PER complex or CRY1 through histone deacetylation.
Histone deacetylase 2 (HDAC2, UniProt Q92769), EC 3.5.1.98. Forms transcriptional repressor complexes by associating with MAD, SIN3, YY1 and N-COR. Interacts in the late S-phase of DNA-replication with DNMT1 in the other transcriptional repressor complex composed of DNMT1, DMAP1, PCNA, CAF1. Deacetylates TSHZ3 and regulates its transcriptional repressor activity
Methyl-CpG-binding protein 2 (MECP2, UniProt P51608). Chromosomal protein that binds to methylated DNA. It can bind specifically to a single methyl-CpG pair. It is not influenced by sequences flanking the methyl-CpGs. Mediates transcriptional repression through interaction with histone deacetylase and the corepressor SIN3A. Binds both 5-methylcytosine (5mC) and 5-hydroxymethylcytosine (5hmC)-containing DNA, with a preference for 5-methylcytosine (5mC) (By similarity).
Paired amphipathic helix protein Sin3a (SIN3A, UniProt Q96ST3). Acts as a transcriptional repressor. Corepressor for REST. Interacts with MXI1 to repress MYC responsive genes and antagonize MYC oncogenic activities. Also interacts with MXD1-MAX heterodimers to repress transcription by tethering SIN3A to DNA. Acts cooperatively with OGT to repress transcription in parallel with histone deacetylation. Involved in he control of the circadian rhythms. Required for the transcriptional repression of circadian target genes, such as PER1, mediated by the large PER complex through histone deacetylation.